C8x-C8y:*-O1a:C8x+C8y-C8x+C8y; O1a-O2a:*-C1a:C8y-C8y
KEGG reaction class RC01836 (atom-type changes at the reaction centre, the different atoms and the matched atoms)

## Substrate-product pairs
- Naringenin / Hesperetin

## Reactions
- Naringenin <=> Hesperetin (R08026)

## Pathways
- Flavonoid biosynthesis (rn00941)
